Compound: Dimethenamid
KEGG compound C18499

Properties
* Formula: C12H18ClNO2S
* Exact mass: 275.0747
* Mol weight: 275.80

Classification
* Pesticides > Pesticides > Herbicides > Amide herbicides

Cross-references
* CAS: 87674-68-8
* PubChem: 124489173
* ChEBI: 81789
